Pathway figure: Abnormal T cell Activation in GCA
Paper: Innate and Adaptive Immunity in Giant Cell Arteritis. Mitsuhiro Akiyama, et al. Front Immunol. 2020;11:621098. PMC7947610, F5
Automatic matches of the figure's words to Homo sapiens gene names (unchecked): CD86, CD28, GCA
Automatic matches of the figure's words to Mus musculus gene names (unchecked): Cd86, Cd28, Gca

Caption: Abnormal T cell Activation in GCA. The intensity and duration of adaptive immunity depends on the availability of specific antigen, but also on a mixture of positive (co-stimulatory) and negative (co-inhibitory) signals, that modulate the T cell receptor activation cascade. Patients with GCA have abnormalities in the CD28 co-stimulatory pathway and in the co-inhibitory PD-1/PD-L1 pathway, resulting in sustained and unopposed activation of pathogenic T cells. Under physiologic conditions, CD28 on T cells recognizes CD80/86 on antigen-presenting cells (e.g. dendritic cells; DC), prolonging and intensifying T cell activation. Signaling through this pathway is intensified in GCA. Under physiologic conditions, PD-1 on T cells recognizes PD-L1 on antigen presenting cells (e.g. macrophages; Mac), resulting in dampening of T cell activation. In GCA, PD-L1 is expressed at very low levels, disrupting this negative signal, and boosting T cell effector functions.
